TLR4 and chemokine receptor crosstalk
TLR4 Signaling Augments Monocyte Chemotaxis by Regulating G Protein-Coupled Receptor Kinase 2 (GRK2) Translocation. Zheng Liu, et al. J Immunol. ;191(2):857-864. PMC3702632, F7

Model of TLR4 and chemokine receptor crosstalk. A. MCP-1 binding to CCR2 induces monocytes migration, as well as GRK2 translocation to membrane which results in CCR2 internalization and desensitization (blue arrow and dotted line), thereby negatively regulating monocyte migration. B. LPS acting through the TLR4 signaling and p38 MAPK pathway induces the phosphorylation of GRK2 at Ser670 inhibits the translocation of GRK2 to membrane, thereby suppressing the internalization and desensitization of CCR2, which leads to augmented monocyte migration (red arrows and dotted lines). TLR4 signaling-activated ERK plays a negative regulatory role in the phosphorylation of GRK2 at Ser670; this role can be observed while ERK is inhibited.

Text mining of the figure suggests these Homo sapiens genes: TLR4, CCR2, GRK2
